pyrithione
Homo sapiens, Comparative Toxicogenomics Database, MeSH C008704

Interactions in context:
- pyrithione promotes the reaction [N,N,N',N'-tetrakis(2-pyridylmethyl)ethylenediamine promotes the reaction [Calcitriol results in increased expression of CD14 protein]] (PMID 20089671)
- [Zinc co-treated with pyrithione] inhibits the reaction [N,N,N',N'-tetrakis(2-pyridylmethyl)ethylenediamine promotes the reaction [Calcitriol results in increased expression of CD14 protein]] (PMID 20089671)
- 2-dimethylamino-4,5,6,7-tetrabromo-1H-benzimidazole inhibits the reaction [[Zinc co-treated with pyrithione] promotes the reaction [CSNK2A1 protein binds to SLC39A7 protein]] (PMID 22317921)
- 4,5,6,7-tetrabromobenzotriazole inhibits the reaction [[Zinc co-treated with pyrithione] promotes the reaction [CSNK2A1 protein binds to SLC39A7 protein]] (PMID 22317921)
- [Zinc co-treated with pyrithione] promotes the reaction [CSNK2A1 protein binds to SLC39A7 protein] (PMID 22317921)
- pyrithione promotes the reaction [N,N,N',N'-tetrakis(2-pyridylmethyl)ethylenediamine promotes the reaction [Calcitriol results in increased expression of ITGAM protein]] (PMID 20089671)
- [Zinc co-treated with pyrithione] inhibits the reaction [N,N,N',N'-tetrakis(2-pyridylmethyl)ethylenediamine promotes the reaction [Calcitriol results in increased expression of ITGAM protein]] (PMID 20089671)

Effects on cell and tissue processes:
- pyrithione results in increased zinc ion import across plasma membrane, in Prostate, Cell Line, Tumor (PMID 31152826)
